Compound: Pyriproxyfen
KEGG compound C18605

## Properties
Formula: C20H19NO3
Exact mass: 321.1365
Mol weight: 321.37

## Classification
Pesticides > Pesticides > Insect growth regulators > Juvenile hormone mimics

## Comment
Same as: D08455

## Cross-references
CAS: 95737-68-1
PubChem: 124489279
ChEBI: 39260
